MNXR159959: O-antigen group O:43 polymerase yielding a very long O antigen chain length (100 repeat units)

Reaction: Periplasmic O antigen group O:43 polysaccharide with a very long chain length (100 repeat units) (MNXM1092342) + 99 undecaprenyl diphosphate (MNXM1364680) = 100 Periplasmic O antigen group O:43 repeat unit on undecaprenyl diphosphate carrier (MNXM1094373)
Not balanced or not checked.
Compounds:
- Periplasmic O antigen group O:43 polysaccharide with a very long chain length (100 repeat units) (MNXM1092342; biggM:OA43_VL)
- undecaprenyl diphosphate (MNXM1364680; chebi:53042), C55H92O7P2, charge 0, SMILES CC(C)=CCCC(C)=CCCC(C)=CCCC(C)=CCCC(C)=CCCC(C)=CCCC(C)=CCCC(C)=CCCC(C)=CCCC(C)=CCCC(C)=CCOP(=O)(O)OP(=O)(O)O
- Periplasmic O antigen group O:43 repeat unit on undecaprenyl diphosphate carrier (MNXM1094373; biggM:udcdpglcnac_a1_3_galnac_b1_3_gal_a1_3_gal_a1_2_fuc)

The same reaction in each source database:
- BiGG OA43PVL (O-antigen group O:43 polymerase yielding a very long O antigen chain length (100 repeat units)): 99 Undecaprenyl diphosphate + Periplasmic O antigen group O:43 polysaccharide with a very long chain length (100 repeat units) = 100 Periplasmic O antigen group O:43 repeat unit on undecaprenyl diphosphate carrier
